MNXR167266: reaction in the MetaNetX namespace

Reaction: a 5'-end (N(7)-methyl 5'-triphosphoguanosine)-(purine-ribonucleoside) in mRNA (MNXM1090605) + H2O (WATER) = a 5'-end diphospho-(purine-ribonucleoside) in mRNA (MNXM1090781) + N(7)-methyl-GMP (MNXM1314)
Not balanced or not checked.

The same reaction in each source database:
- Rhea 37099: a 5'-end (N(7)-methyl 5'-triphosphoguanosine)-(purine-ribonucleoside) in mRNA + H2O = N(7)-methyl-GMP + a 5'-end diphospho-(purine-ribonucleoside) in mRNA + 2 H(+)
